# Histidine triad nucleotide-binding protein 1 (gene HINT1, UniProt P62958, BMDBP01134)

Organism: Bos taurus
Type: enzyme
EC: 3.9.1.-, 3.4.22.-
General function: Nucleotide transport and metabolism
Specific function: Hydrolyzes purine nucleotide phosphoramidates with a single phosphate group, including adenosine 5'monophosphoramidate (AMP-NH2), adenosine 5'monophosphomorpholidate (AMP-morpholidate) and guanosine 5'monophosphomorpholidate (GMP-morpholidate). Hydrolyzes lysyl-AMP (AMP-N-epsilon-(N-alpha-acetyl lysine methyl ester)) generated by lysine tRNA ligase, as well as Met-AMP, His-AMP and Asp-AMP, lysyl-GMP (GMP-N-epsilon-(N-alpha-acetyl lysine methyl ester)) and AMP-N-alanine methyl ester. Can also convert adenosine 5'-O-phosphorothioate and guanosine 5'-O-phosphorothioate to the corresponding nucleoside 5'-O-phosphates with concomitant release of hydrogen sulfide. In addition, functions as scaffolding protein that modulates transcriptional activation by the LEF1/TCF1-CTNNB1 complex and by the complex formed with MITF and CTNNB1. Modulates p53/TP53 levels and p53/TP53-mediated apoptosis. Modulates proteasomal degradation of target proteins by the SCF (SKP2-CUL1-F-box protein) E3 ubiquitin-protein ligase complex (By similarity).

## Associated metabolites
L-Histidine; Acetaminophen